Surface sensing in Pseudomonas aeruginosa
Sensational biofilms: surface sensing in bacteria. George A O'Toole, et al. Curr Opin Microbiol. ;30:139-146. PMC4843124, F2

Surface sensing in Pseudomonas aeruginosa. A schematic model for cAMP and c-di-GMP signaling during early biofilm formation is shown. Subsequent to initial interaction with a surface, uncharacterized signals resulting from surface contact are detected by the chemotaxis-like protein PilJ and the type IV pilus (TFP), and transduced via the sensor histidine kinase FimS (also called AlgZ) and the adenylate cyclase CyaB, resulting in the surface-dependent increase in cAMP levels. PilK is the methyltransferase for PilJ, while ChpB serves as a demethylase; the methylation state of PilJ modulates its activity. cAMP, together with the transcription factor Vfr, are required for the transcription of the genes coding for FimS and its cognate response regulator AlgR. Phosphorylated AlgR is required for the increased transcription of several operons required for TFP biogenesis, including the fimUpilVpilXpilY1pilY2pilE operon. Thus, surface contact can establish a positive feedback loop whereby PilJ/TFP-mediated signals result in the increased production of TFP; TFP are in turn required for surface-associated twitching motility. Furthermore, as outlined in the text, bacterial two-hybrid studies indicate physical interactions between PilJ and FimS as well as between PilJ and PilA, suggesting that there may be an IM signaling complex required to sense and transduce surface signals. Subsequent to the stimulation of cAMP levels and transcriptional up-regulation of TFP-associated genes, the levels of PilY1 are increased. PilY1 is found on the bacterial cell surface and requires the TFP for its efficient secretion. Cell surface PilY1 can signal to SadC (by an unknown mechanism) to boost c-di-GMP levels, thereby repressing surface swarming motility and favoring the production of sessile cells and the formation of a biofilm. Additional details of this pathway can be found in Luo et al. []. The WspR chemotaxis-like system controls later exopolysaccharide (EPS) production, also through the surface-dependent stimulation of c-di-GMP (not shown) [–].Figure illustration and design copyright 2015 William Scavone and used with permission.
